7,8-dihydronepterin 2' :3'-cyclicphosphate (cpd15850) in ModelSEED biochemistry

formula C9H11N5O6P, charge -1, mass 316.0

BiGG dhp23cp

Formed in:
- triaminopyrimidine triphosphate <=> H2O + PPi + 7,8-dihydronepterin 2' :3'-cyclicphosphate (rxn10607)
Consumed in:
- H2O + 7,8-dihydronepterin 2' :3'-cyclicphosphate <=> H+ + Dihydroneopterin phosphate (rxn10490)